1,3-dichloro-7-hydroxy-9,9-dimethyl-9H-acridin-2-one
Type: small molecule
Organism: Homo sapiens
Identifier: CHEBI:52012

Curated causal relations that act on it:
1. GLA (Alpha-galactosidase A) increases the expression of 1,3-dichloro-7-hydroxy-9,9-dimethyl-9H-acridin-2-one (small molecule) by chemical modification.
  Evidence (PMID 31996391; in vitro): DDAOG is cleaved by -galactosidase ( Lindvall et al., 2009 ) in the Trpv1 cells to produce 7-hydroxy-9H(I,3-dichloro-9,9-dimethylacridin-2-one (DDAO).